Reactions with no subsystem in Yarrowia lipolytica (part 6 of 7)
Subsystem of Loira2012_MetabolicNetwork_Y.lipolytica (BioModels MODEL1111190000), a genome-scale metabolic model of Yarrowia lipolytica. It holds 1296 reactions and 631 genes.

875. fatty acid oxidation
   6 CoA + 6 NAD + NADPH + 6 oxygen + tetradecenoyl-CoA + 6 H2O => 7 acetyl-CoA + 5 H+ + 6 hydrogen peroxide + 6 NADH + NADP(+)  (peroxisome)
   Genes: (YALI0C23859g or YALI0D24750g or YALI0E06567g or YALI0E27654g or YALI0E32835g or YALI0F10857g) and YALI0E18568g and YALI0E15378g and YALI0F22121g and YALI0C03003g

876. galactokinase
   ATP + D-galactose => ADP + alpha-D-galactose 1-phosphate + H+  (cytoplasm)
   Genes: YALI0C13090g

877. galactose-1-phosphate uridylyltransferase
   alpha-D-galactose 1-phosphate + H+ + UTP <=> pyrophosphate + UDP-D-galactose  (cytoplasm)
   Genes: YALI0F23947g

878. UDPglucose 4-epimerase
   UDP-D-glucose <=> UDP-D-galactose  (cytoplasm)
   Genes: YALI0E26829g

879. UDPglucose--hexose-1-phosphate uridylyltransferase
   alpha-D-galactose 1-phosphate + UDP-D-glucose <=> D-glucose 1-phosphate + UDP-D-galactose  (cytoplasm)
   Genes: YALI0F23947g

880. UTP-glucose-1-phosphate uridylyltransferase
   D-glucose 1-phosphate + H+ + UTP <=> pyrophosphate + UDP-D-glucose  (cytoplasm)
   Genes: YALI0A02310g

881. alpha,alpha-trehalose-phosphate synthase (UDP-forming)
   D-glucose 6-phosphate + UDP-D-glucose => alpha,alpha-trehalose 6-phosphate + H+ + UDP  (cytoplasm)
   Genes: YALI0E14685g and YALI0E31086g

882. trehalose-phosphatase
   alpha,alpha-trehalose 6-phosphate + H2O => alpha,alpha-trehalose + phosphate  (cytoplasm)
   Genes: YALI0D14476g

883. alpha,alpha-trehalase
   alpha,alpha-trehalose + H2O <=> 2 D-glucose  (cytoplasm)
   Genes: YALI0D15598g

884. D-sorbitol reductase
   D-glucose + H+ + NADPH => D-glucitol + NADP(+)  (cytoplasm)
   Genes: YALI0D07634g

885. D-sorbitol dehydrogenase (D-fructose producing)
   D-glucitol + NAD => D-fructose + H+ + NADH  (cytoplasm)
   Genes: YALI0D01738g or YALI0C06171g or YALI0E12463g or YALI0A15147g or YALI0F25003g or YALI0F08129g or YALI0B08404g or YALI0E19921g or YALI0F29623g

886. hexokinase (D-fructose:ATP)
   ATP + D-fructose => ADP + D-fructose 6-phosphate + H+  (cytoplasm)
   Genes: YALI0B22308g

887. hexokinase (D-glucose:ATP)
   ATP + D-glucose => ADP + D-glucose 6-phosphate + H+  (cytoplasm)
   Genes: YALI0E20207g or YALI0B22308g or YALI0E15488g

888. myo-inositol-1-phosphate synthase
   D-glucose 6-phosphate => 1D-myo-inositol 1-phosphate  (cytoplasm)
   Genes: YALI0B04312g

889. myo-inositol 1-phosphatase
   1D-myo-inositol 1-phosphate + H2O => myo-inositol + phosphate  (cytoplasm)
   Genes: YALI0D04378g

890. phosphoglucomutase
   D-glucose 1-phosphate <=> D-glucose 6-phosphate  (cytoplasm)
   Genes: YALI0E02090g or YALI0E02244g

891. glycogen (starch) synthase
   UDP-D-glucose + H2O => amylose + H+ + UDP  (cytoplasm)
   Genes: YALI0C21065g and YALI0F18502g

892. 1,4-alpha-glucan branching enzyme
   amylose => glycogen + H2O  (cytoplasm)
   Genes: YALI0C06798g

893. glucan 1,4-alpha-glucosidase
   glycogen + H2O => D-glucose  (cytoplasm)
   Genes: YALI0A19074g

894. glycogen phosphorylase
   glycogen + phosphate => D-glucose 1-phosphate  (cytoplasm)
   Genes: YALI0F04169g

895. UDP-glucose:ergosterol glucosyltransferase
   ergosterol + UDP-D-glucose => ergosterol 3-beta-D-glucoside + H+ + UDP  (cytoplasm)
   Genes: YALI0D18403g

896. glucan 1,4-alpha-glucosidase, vacuole
   glycogen + H2O => D-glucose  (vacuole)
   Genes: YALI0E05203g

897. glycerophosphodiester phosphodiesterase (glycerophosphocholine)
   sn-glycero-3-phosphocholine + H2O => choline + H+ + glycerol 3-phosphate  (cytoplasm)
   Genes: YALI0E32791g

898. choline kinase
   ATP + choline <=> ADP + choline phosphate + H+  (cytoplasm)
   Genes: YALI0E16907g

899. GPI-anchor assembly, step 11, deacylation reaction as part of glycosylation
   glycan G13045 <=> glycan G13046  (endoplasmic reticulum)
   Genes: YALI0B10043g or YALI0F30767g or YALI0F03927g

900. GPI-anchor assembly, step 2
   6-(N-acetyl-alpha-D-glucosaminyl)-1-phosphatidyl-1D-myo-inositol + H2O <=> 6-(alpha-D-glucosaminyl)-1-phosphatidyl-1D-myo-inositol + acetate + H+  (endoplasmic reticulum)
   Genes: YALI0E21934g

901. acylation of GPI inositol at 2 position, GPI-anchor assembly, step 3
   6-(alpha-D-glucosaminyl)-1-phosphatidyl-1D-myo-inositol + palmitoyl-CoA <=> 6-(alpha-D-glucosaminyl)-O-acyl-1-phosphatidyl-1D-myo-inositol + CoA  (endoplasmic reticulum)
   Genes: YALI0C23793g

902. GPI-anchor assembly, step 5
   6-(alpha-D-glucosaminyl)-O-acyl-1-phosphatidyl-1D-myo-inositol + dolichyl D-mannosyl phosphate <=> 6-O-[alpha-D-mannosyl-(1->4)-alpha-D-glucosaminyl]-O-acyl-1-phosphatidyl-1D-myo-inositol + dolichyl phosphate  (endoplasmic reticulum)
   Genes: YALI0A20922g and YALI0E17391g

903. GPI-anchor assembly, step 6
   6-O-[alpha-D-mannosyl-(1->4)-alpha-D-glucosaminyl]-O-acyl-1-phosphatidyl-1D-myo-inositol + phosphatidylethanolamine <=> 6-O-{2-O-[(2-aminoethyl)phosphoryl]-alpha-D-mannosyl-(1->4)-alpha-D-glucosaminyl}-O-acyl-1-phosphatidyl-1D-myo-inositol  (endoplasmic reticulum)
   Genes: YALI0F20570g

904. GPI-anchor assembly, step 7
   6-O-{2-O-[(2-aminoethyl)phosphoryl]-alpha-D-mannosyl-(1->4)-alpha-D-glucosaminyl}-O-acyl-1-phosphatidyl-1D-myo-inositol + dolichyl D-mannosyl phosphate <=> 6-O-{alpha-D-mannosyl-(1->6)-2-O-[(2-aminoethyl)phosphoryl]-alpha-D-mannosyl-(1->4)-alpha-D-glucosaminyl}-O-acyl-1-phosphatidyl-1D-myo-inositol + dolichyl phosphate  (endoplasmic reticulum)
   Genes: YALI0F11649g

905. GPI-anchor assembly, step 8
   6-O-{alpha-D-mannosyl-(1->6)-2-O-[(2-aminoethyl)phosphoryl]-alpha-D-mannosyl-(1->4)-alpha-D-glucosaminyl}-O-acyl-1-phosphatidyl-1D-myo-inositol + dolichyl D-mannosyl phosphate <=> 6-O-{alpha-D-mannosyl-(1->2)-alpha-D-mannosyl-(1->6)-2-O-[(2-aminoethyl)phosphoryl]-alpha-D-mannosyl-(1->4)-alpha-D-glucosaminyl}-O-acyl-1-phosphatidyl-1D-myo-inositol  (endoplasmic reticulum)
   Genes: YALI0D04202g

906. GPI-anchor assembly, step 9
   6-O-{alpha-D-mannosyl-(1->2)-alpha-D-mannosyl-(1->6)-2-O-[(2-aminoethyl)phosphoryl]-alpha-D-mannosyl-(1->4)-alpha-D-glucosaminyl}-O-acyl-1-phosphatidyl-1D-myo-inositol + phosphatidylethanolamine <=> 6-[6-(2-aminoethylphosphoryl)-alpha-mannosyl-(1->6)-2-(2-aminoethylphosphoryl)-alpha-mannosyl-(1->6)-alpha-2-(2-aminoethylphosphoryl)mannosyl-(1->4)-alpha-glucosaminyl]-O-acyl-1-phosphatidyl-1D-myo-inositol + diglyceride  (endoplasmic reticulum)
   Genes: YALI0E03960g or YALI0E12089g

907. cholinephosphotransferase
   CDP-choline + diglyceride => CMP + phosphatidylcholine  (endoplasmic reticulum)
   Genes: YALI0C10989g

908. dolichyl-phosphate-mannose--protein mannosyltransferase
   dolichyl D-mannosyl phosphate <=> dolichyl phosphate + H+ + mannan  (endoplasmic reticulum)
   Genes: YALI0E05929g or (YALI0E15081g and YALI0C23364g)

909. GTP cyclohydrolase I
   GTP + H2O => 7,8-dihydroneopterin 3'-triphosphate + formate + H+  (cytoplasm)
   Genes: YALI0A10310g

910. alkaline phosphatase (dihydroneopterin)
   7,8-dihydroneopterin 3'-triphosphate + 3 H2O => 7,8-dihydroneopterin + 2 H+ + 3 phosphate  (cytoplasm)
   Genes: YALI0F16709g

911. dihydroneopterin triphosphate pyrophosphatase
   7,8-dihydroneopterin 3'-triphosphate + H2O => 7,8-dihydroneopterin 3'-phosphate + pyrophosphate + H+  (cytoplasm)

912. dihydroneopterin monophosphate dephosphorylase
   7,8-dihydroneopterin 3'-phosphate + H2O => 7,8-dihydroneopterin + phosphate  (cytoplasm)
   Genes: YALI0E33495g

913. GTP cyclohydrolase II
   GTP + 3 H2O => 2,5-diamino-4-hydroxy-6-(5-phosphoribosylamino)pyrimidine + pyrophosphate + formate + 2 H+  (cytoplasm)
   Genes: YALI0E02288g

914. 2,5-diamino-6-ribosylamino-4(3H)-pyrimidinone 5'-phosphate reductase (NADPH)
   2,5-diamino-4-hydroxy-6-(5-phosphoribosylamino)pyrimidine + H+ + NADPH => 2,5-diamino-6-(5-phosphono)ribitylamino-4(3H)-pyrimidinone + NADP(+)  (cytoplasm)
   Genes: YALI0D06501g

915. 2,5-diamino-6-ribitylamino-4(3H)-pyrimidinone 5'-phosphate deaminase
   2,5-diamino-6-(5-phosphono)ribitylamino-4(3H)-pyrimidinone + H+ + H2O => 5-amino-6-(5-phosphoribitylamino)uracil + ammonium  (cytoplasm)
   Genes: YALI0F12199g

916. pyrimidine phosphatase
   5-amino-6-(5-phosphoribitylamino)uracil + H2O => 5-amino-6-(D-ribitylamino)uracil + phosphate  (cytoplasm)

917. GTP diphosphohydrolase
   GTP + 2 H2O => GMP + 2 H+ + 2 phosphate  (cytoplasm)
   Genes: YALI0C19712g

918. hexokinase (D-mannose:ATP)
   ATP + D-mannose => ADP + D-mannose 6-phosphate + H+  (cytoplasm)
   Genes: YALI0B22308g

919. phosphomannomutase
   D-mannose 1-phosphate <=> D-mannose 6-phosphate  (cytoplasm)
   Genes: YALI0D13112g

920. histidyl-tRNA synthetase
   ATP + L-histidine + tRNA(His), mitchondrial => AMP + pyrophosphate + His-tRNA(His)  (mitochondrion)
   Genes: YALI0E13123g

921. protein production
   His-tRNA(His) => protein  (mitochondrion)

922. hydrogen peroxide reductase (thioredoxin)
   hydrogen peroxide + TRX1 => 2 H2O + YLR043C disulphide  (peroxisome)
   Genes: YALI0E25091g and YALI0F01496g

923. hydroxyacylglutathione hydrolase
   (R)-S-lactoylglutathione + H2O => (R)-lactate + glutathione + H+  (mitochondrion)
   Genes: YALI0D06974g

924. (R)-lactate:ferricytochrome-c 2-oxidoreductase
   (R)-lactate + 2 ferricytochrome c => 2 ferrocytochrome c + pyruvate  (mitochondrion)
   Genes: YALI0C06446g and YALI0D09273g

925. ferrocytochrome-c:hydrogen-peroxide oxidoreductase
   2 ferrocytochrome c + hydrogen peroxide => 2 ferricytochrome c + 2 H2O  (mitochondrion)
   Genes: YALI0D09273g and YALI0F20504g

926. glutathione peroxidase, mitochondria
   2 glutathione + hydrogen peroxide <=> glutathione disulfide + 2 H2O  (mitochondrion)
   Genes: YALI0F21219g

927. glutathione oxidoreductase
   glutathione disulfide + H+ + NADPH => 2 glutathione + NADP(+)  (mitochondrion)
   Genes: YALI0E18029g and YALI0F21219g

928. inorganic diphosphatase
   pyrophosphate + H2O => H+ + 2 phosphate  (cytoplasm)
   Genes: YALI0F13541g

929. inorganic diphosphatase
   pyrophosphate + H2O => H+ + 2 phosphate  (mitochondrion)
   Genes: YALI0F13541g

930. isoamyl acetate-hydrolyzing esterase
   isoamyl acetate + H2O => acetate + H+ + isoamylol  (cytoplasm)
   Genes: YALI0B07227g

931. isobutyl acetate-hydrolyzing esterase
   isobutyl acetate + H2O => acetate + H+ + isobutanol  (cytoplasm)
   Genes: YALI0B07227g

932. isoleucyl-tRNA synthetase
   ATP + L-isoleucine + tRNA(Ile), mitchondrial => AMP + pyrophosphate + Ile-tRNA(Ile)  (mitochondrion)
   Genes: YALI0C10780g

933. protein production
   Ile-tRNA(Ile) => protein  (mitochondrion)

934. itaconate-CoA ligase (ADP-forming)
   ATP + CoA + itaconate(2-) <=> ADP + itaconyl-CoA + phosphate  (mitochondrion)
   Genes: YALI0D04741g and YALI0E24013g

935. L-allo-threonine aldolase
   L-allothreonine => acetaldehyde + L-glycine  (cytoplasm)
   Genes: YALI0A21417g

936. L-glutamate 5-semialdehyde dehydratase
   L-glutamic 5-semialdehyde <=> 1-pyrroline-5-carboxylate + H+ + H2O  (mitochondrion)

937. 1-pyrroline-5-carboxylate dehydrogenase
   1-pyrroline-5-carboxylate + NAD + 2 H2O => H+ + L-glutamate + NADH  (mitochondrion)

938. L-hydroxyproline dehydrogenase (NAD)
   NAD + trans-4-hydroxy-L-proline => 1-pyrroline-3-hydroxy-5-carboxylic acid + 2 H+ + NADH  (mitochondrion)
   Genes: YALI0B09647g

939. L-hydroxyproline reductase (NAD)
   1-pyrroline-3-hydroxy-5-carboxylic acid + 2 H+ + NADH => NAD + trans-4-hydroxy-L-proline  (cytoplasm)
   Genes: YALI0B14399g

940. L-hydroxyproline reductase (NADP)
   1-pyrroline-3-hydroxy-5-carboxylic acid + 2 H+ + NADPH => NADP(+) + trans-4-hydroxy-L-proline  (cytoplasm)
   Genes: YALI0B14399g

941. L-sorbitol dehydrogenase (L-sorbose-producing)
   L-glucitol + NAD => H+ + L-sorbose + NADH  (cytoplasm)
   Genes: YALI0D01738g or YALI0C06171g or YALI0E12463g or YALI0A15147g or YALI0F25003g or YALI0F08129g or YALI0B08404g or YALI0E19921g or YALI0F29623g

942. L-threonine deaminase
   L-threonine => 2-oxobutanoate + ammonium  (mitochondrion)
   Genes: YALI0D02497g

943. 2-oxobutanoate dehydrogenase
   2-oxobutanoate + CoA + NAD => CO2 + NADH + propionyl-CoA  (mitochondrion)

944. lanosterol synthase
   (S)-2,3-epoxysqualene => lanosterol  (cytoplasm)
   Genes: YALI0F04378g

945. cytochrome P450 lanosterol 14-alpha-demethylase (NAD)
   2 H+ + lanosterol + 3 NADH + 3 oxygen => 4,4-dimethyl-5alpha-cholesta-8,14,24-trien-3beta-ol + formate + 3 NAD + 4 H2O  (cytoplasm)
   Genes: YALI0B05126g and (YALI0D11330g or YALI0D04983g) and YALI0D12122g

946. C-14 sterol reductase
   4,4-dimethyl-5alpha-cholesta-8,14,24-trien-3beta-ol + H+ + NADPH => 14-demethyllanosterol + NADP(+)  (cytoplasm)
   Genes: YALI0B23298g

947. C-4 sterol methyl oxidase (4,4-dimethylzymosterol)
   14-demethyllanosterol + 3 H+ + 3 NADPH + 3 oxygen => 4beta-methylzymosterol-4alpha-carboxylic acid + 3 NADP(+) + 4 H2O  (cytoplasm)
   Genes: YALI0F11297g

948. C-3 sterol dehydrogenase (4-methylzymosterol)
   4beta-methylzymosterol-4alpha-carboxylic acid + NAD => 3-dehydro-4-methylzymosterol + CO2 + H+ + NADH  (cytoplasm)
   Genes: YALI0C22165g

949. C-3 sterol keto reductase (4-methylzymosterol)
   3-dehydro-4-methylzymosterol + H+ + NADPH => 4alpha-methylzymosterol + NADP(+)  (cytoplasm)
   Genes: YALI0B17644g

950. cytochrome P450 lanosterol 14-alpha-demethylase (NADP)
   2 H+ + lanosterol + 3 NADPH + 3 oxygen => 4,4-dimethyl-5alpha-cholesta-8,14,24-trien-3beta-ol + formate + 3 NADP(+) + 4 H2O  (cytoplasm)
   Genes: YALI0B05126g and YALI0D04422g

951. leucyl-tRNA synthetase
   ATP + L-leucine + tRNA(Leu), mitchondrial => AMP + pyrophosphate + Leu-tRNA(Leu)  (mitochondrion)
   Genes: YALI0F02299g

952. protein production
   Leu-tRNA(Leu) => protein  (mitochondrion)

953. leukotriene A4 hydrolase
   leukotriene A4 + H2O <=> (5S,6S)-di-HETE  (cytoplasm)
   Genes: YALI0F00396g

954. leukotriene A4 hydrolase
   leukotriene A4 + H2O <=> (5S,6S)-di-HETE  (nucleus)
   Genes: YALI0F00396g

955. leukotriene A4 hydrolase
   leukotriene A4 + H2O <=> Delta(6)-trans,Delta(8)-cis-leukotriene B4  (cytoplasm)
   Genes: YALI0F00396g

956. leukotriene A4 hydrolase
   leukotriene A4 + H2O <=> Delta(6)-trans,Delta(8)-cis-leukotriene B4  (nucleus)
   Genes: YALI0F00396g

957. leukotriene A4 hydrolase
   leukotriene A4 + H2O <=> leukotriene B4  (cytoplasm)
   Genes: YALI0F00396g

958. leukotriene A4 hydrolase
   leukotriene A4 + H2O <=> leukotriene B4  (nucleus)
   Genes: YALI0F00396g

959. lysyl-tRNA synthetase
   ATP + L-lysine + tRNA(Lys), mitchondrial => AMP + pyrophosphate + Lys-tRNA(Lys)  (mitochondrion)
   Genes: YALI0D23639g

960. protein production
   Lys-tRNA(Lys) => protein  (mitochondrion)

961. mannose-1-phosphate guanylyltransferase
   D-mannose 1-phosphate + GTP + H+ => pyrophosphate + GDP-alpha-D-mannose  (cytoplasm)
   Genes: YALI0C06490g

962. beta-1,4 mannosyltransferase
   GDP-alpha-D-mannose + N,N'-diacetylchitobiosyldiphosphodolichol <=> beta-D-mannosyldiacetylchitobiosyldiphosphodolichol  (cytoplasm)
   Genes: YALI0E34133g

963. methionyl-tRNA synthetase
   ATP + L-methionine + tRNA(Met), mitchondrial => AMP + pyrophosphate + Met-tRNA(Met)  (mitochondrion)
   Genes: YALI0D03619g

964. protein production
   Met-tRNA(Met) => protein  (mitochondrion)

965. mevalonate kinase (atp)
   (R)-mevalonate + ATP => (R)-5-phosphomevalonic acid + ADP + H+  (cytoplasm)
   Genes: YALI0B16038g

966. mevalonate kinase (gtp)
   (R)-mevalonate + GTP => (R)-5-phosphomevalonic acid + GDP + H+  (cytoplasm)
   Genes: YALI0B16038g

967. N-formyltyrosine oxidase
   H+ + 2 N-formyl-L-tyrosine + NADPH => N,N'-diformyldityrosine + NADP(+)  (cytoplasm)
   Genes: YALI0D04422g and (YALI0B21824g or YALI0E14509g)

968. NAD diphosphatase
   NAD + H2O => AMP + 2 H+ + NMN  (peroxisome)
   Genes: YALI0F08283g

969. NAD kinase
   ATP + NAD => ADP + H+ + NADP(+)  (cytoplasm)
   Genes: YALI0E23991g or YALI0E27874g

970. NAD kinase
   ATP + NAD => ADP + H+ + NADP(+)  (mitochondrion)
   Genes: YALI0E17963g

971. NAD nucleosidase
   NAD + H2O => ADP-ribose + H+ + nicotinamide  (cytoplasm)

972. NAD nucleosidase nuclear
   NAD + H2O <=> ADP-ribose + H+ + nicotinamide  (nucleus)
   Genes: YALI0D20724g or YALI0D02145g or YALI0F11583g

973. NAD synthase (nh3)
   ammonium + ATP + deamido-NAD(+) => AMP + pyrophosphate + H+ + NAD  (nucleus)
   Genes: YALI0A20108g

974. NADH kinase
   ATP + NADH <=> ADP + H+ + NADPH  (cytoplasm)
   Genes: YALI0E23991g or YALI0E27874g

975. NADH kinase mitochondrial
   ATP + NADH <=> ADP + H+ + NADPH  (mitochondrion)
   Genes: YALI0E23991g or YALI0E27874g

976. NatC complex assembly
   MAK31 + MAK10 + MAK3 <=> MAK10:MAK3:MAK31  (cytoplasm)
   Genes: YALI0F08591g and YALI0C11539g

977. nicotinamidase
   nicotinamide + H2O <=> ammonium + nicotinate  (mitochondrion)
   Genes: YALI0A21153g

978. NAPRtase
   PRPP + H+ + nicotinate => pyrophosphate + nicotinic acid D-ribonucleotide  (mitochondrion)
   Genes: YALI0B00220g

979. nicotinate-nucleotide adenylyltransferase
   ATP + H+ + nicotinic acid D-ribonucleotide => deamido-NAD(+) + pyrophosphate  (mitochondrion)
   Genes: YALI0E25652g

980. nicotinamide-nucleotide adenylyltransferase
   ATP + H+ + NMN <=> pyrophosphate + NAD  (nucleus)
   Genes: YALI0E25652g

981. nicotinate-nucleotide diphosphorylase (carboxylating)
   PRPP + 2 H+ + quinolinate(2-) => CO2 + pyrophosphate + nicotinic acid D-ribonucleotide  (mitochondrion)
   Genes: YALI0E07073g

982. nucleoside-diphosphatase (ADP)
   ADP + H2O => AMP + H+ + phosphate  (cytoplasm)
   Genes: YALI0C19712g

983. nucleoside-diphosphatase (GDP)
   GDP + H2O => GMP + H+ + phosphate  (cytoplasm)
   Genes: YALI0C19712g

984. nucleoside-diphosphatase (GDP), Golgi
   GDP + H2O => GMP + H+ + phosphate  (Golgi)
   Genes: YALI0C17941g

985. nucleoside-diphosphatase (UDP)
   UDP + H2O => H+ + phosphate + UMP  (cytoplasm)
   Genes: YALI0C19712g

986. nucleoside-diphosphate kinase (ATP:UDP)
   ATP + UDP <=> ADP + UTP  (cytoplasm)
   Genes: YALI0F09229g

987. CTP synthase (NH3)
   ammonium + ATP + UTP => ADP + CTP + 2 H+ + phosphate  (cytoplasm)
   Genes: YALI0B05368g

988. UTP diphosphohydrolase
   UTP + 2 H2O => 2 H+ + 2 phosphate + UMP  (cytoplasm)
   Genes: YALI0C19712g

989. nucleoside-triphosphatase (GTP)
   GTP + H2O => GDP + H+ + phosphate  (cytoplasm)

990. O-glycosylation of proteins by PMT1:PMT2
   dolichyl D-mannosyl phosphate + secretory protein with appropriate seryl or threonyl group <=> O-mannosylated protein  (endoplasmic reticulum)
   Genes: YALI0E15081g and YALI0C23364g

991. orotidine-5'-phosphate decarboxylase
   H+ + orotidine 5'-(dihydrogen phosphate) => CO2 + UMP  (cytoplasm)
   Genes: YALI0F21527g

992. panthetheine-phosphate adenylyltransferase
   ATP + H+ + pantetheine 4'-phosphate => 3'-dephospho-CoA + pyrophosphate  (mitochondrion)

993. dephospho-CoA kinase
   3'-dephospho-CoA + ATP => ADP + CoA + H+  (mitochondrion)

994. phenylalanyl-tRNA synthetase
   ATP + L-phenylalanine + tRNA(Phe), mitchondrial => AMP + pyrophosphate + Phe-tRNA(Phe)  (mitochondrion)
   Genes: YALI0C18535g

995. protein production
   Phe-tRNA(Phe) => protein  (mitochondrion)

996. phosphatidyl glycerol phospholipase C
   phosphatidylglycerol + H2O <=> diglyceride + glycerol 3-phosphate  (lipid particle)
   Genes: YALI0F08217g

997. diacylglycerol acyltransferase
   acyl-CoA + diglyceride <=> CoA + 4 H+ + triglyceride  (lipid particle)
   Genes: YALI0E32769g

998. glycerol-3-phosphate/dihydroxyacetone phosphate acyltransferase
   acyl-CoA + glycerol 3-phosphate <=> 1-acyl-sn-glycerol 3-phosphate + CoA + 2 H+  (lipid particle)
   Genes: YALI0C00209g

999. 1-acyl-sn-gylcerol-3-phosphate acyltransferase
   1-acyl-sn-glycerol 3-phosphate + acyl-CoA <=> CoA + 4 H+ + phosphatidate  (lipid particle)
   Genes: YALI0E18964g

1000. phosphatidylethanolamine methyltransferase
   phosphatidylethanolamine + S-adenosyl-L-methionine => H+ + phosphatidyl-N-methylethanolamine + S-adenosyl-L-homocysteine  (endoplasmic reticulum)
   Genes: YALI0E06061g

1001. phosphatidylinositol 4,5-bisphosphate 5-phosphatase
   1-phosphatidyl-1D-myo-inositol 4,5-bisphosphate + H2O => 1-phosphatidyl-1D-myo-inositol 4-phosphate + 2 H+ + phosphate  (cytoplasm)
   Genes: YALI0D06413g

1002. polyphosphatidylinositol phosphatase
   1-phosphatidyl-1D-myo-inositol 4-phosphate + H2O <=> 1-phosphatidyl-1D-myo-inositol + 2 H+ + phosphate  (cytoplasm)
   Genes: YALI0D06413g

1003. phosphatidylinositol 3-phosphate phosphatase
   1-phosphatidyl-1D-myo-inositol 3-phosphate + H2O <=> 1-phosphatidyl-1D-myo-inositol + 2 H+ + phosphate  (cytoplasm)
   Genes: YALI0E23738g or YALI0D06413g

1004. type II phosphatidylinositol 4-kinase
   1-phosphatidyl-1D-myo-inositol + ATP + H+ <=> 1-phosphatidyl-1D-myo-inositol 4-phosphate + ADP  (cytoplasm)
   Genes: YALI0A02453g

1005. phosphatidylinositol 4,5-bisphosphate 5-phosphatase
   1-phosphatidyl-1D-myo-inositol 4,5-bisphosphate + H2O <=> 1-phosphatidyl-1D-myo-inositol 4-phosphate + 2 H+ + phosphate  (endoplasmic reticulum)
   Genes: YALI0F12177g

1006. phosphatidylinositol phosphate phosphatase
   1-phosphatidyl-1D-myo-inositol 4-phosphate + H2O <=> 1-phosphatidyl-1D-myo-inositol + 2 H+ + phosphate  (endoplasmic reticulum)
   Genes: YALI0D05995g

1007. phosphatidylinositol phosphate phosphatase
   1-phosphatidyl-1D-myo-inositol 3-phosphate + H2O <=> 1-phosphatidyl-1D-myo-inositol + 2 H+ + phosphate  (endoplasmic reticulum)
   Genes: YALI0D05995g

1008. phosphatidylinositol 4-kinase
   1-phosphatidyl-1D-myo-inositol + ATP + H+ <=> 1-phosphatidyl-1D-myo-inositol 4-phosphate + ADP  (Golgi)
   Genes: YALI0B02376g

1009. phosphatidylinositol 4-kinase
   1-phosphatidyl-1D-myo-inositol + ATP + H+ => 1-phosphatidyl-1D-myo-inositol 4-phosphate + ADP  (nucleus)
   Genes: YALI0B02376g

1010. phosphatidylinositol-4-phosphate 5-kinase
   1-phosphatidyl-1D-myo-inositol 4-phosphate + ATP + H+ <=> 1-phosphatidyl-1D-myo-inositol 4,5-bisphosphate + ADP  (nucleus)
   Genes: YALI0F23573g

1011. phospholipase C
   1-phosphatidyl-1D-myo-inositol 4,5-bisphosphate + H2O => 1D-myo-inositol 1,4,5-trisphosphate + diglyceride  (nucleus)
   Genes: YALI0C04180g

1012. inositol-1,4,5-triphosphate 6-kinase, nucleus
   1D-myo-inositol 1,4,5-trisphosphate + ATP + H+ => 1D-myo-inositol 1,4,5,6-tetrakisphosphate + ADP  (nucleus)
   Genes: YALI0B11286g

1013. inositol-1,4,5,6- tetrakisphosphate 3-kinase, nucleus
   1D-myo-inositol 1,4,5,6-tetrakisphosphate + ATP + H+ => ADP + myo-inositol 1,3,4,5,6-pentakisphosphate  (nucleus)
   Genes: YALI0B11286g

1014. inositol-1,3,4,5,6-pentakisphosphate 2-kinase
   ATP + H+ + myo-inositol 1,3,4,5,6-pentakisphosphate => ADP + myo-inositol hexakisphosphate  (nucleus)
   Genes: YALI0E07161g

1015. inositol-1,4,5-trisphosphate 3-kinase, nucleus
   1D-myo-inositol 1,4,5-trisphosphate + ATP + H+ => 1D-myo-inositol 1,3,4,5-tetrakisphosphate + ADP  (nucleus)
   Genes: YALI0B11286g

1016. inositol-1,3,4,5-triphosphate 6-kinase, nucleus
   1D-myo-inositol 1,3,4,5-tetrakisphosphate + ATP + H+ => ADP + myo-inositol 1,3,4,5,6-pentakisphosphate  (nucleus)
   Genes: YALI0B11286g

1017. phosphatidylinositol phosphate phosphatase
   1-phosphatidyl-1D-myo-inositol 3,5-bisphosphate + H2O <=> 1-phosphatidyl-1D-myo-inositol 3-phosphate + 2 H+ + phosphate  (mitochondrion)
   Genes: YALI0D05995g

1018. phosphatidylinositol phosphate phosphatase
   1-phosphatidyl-1D-myo-inositol 3,5-bisphosphate + H2O <=> 1-phosphatidyl-1D-myo-inositol 3-phosphate + 2 H+ + phosphate  (endoplasmic reticulum)
   Genes: YALI0D05995g

1019. phosphatidylserine decarboxylase
   phosphatidyl-L-serine => CO2 + phosphatidylethanolamine  (Golgi)
   Genes: YALI0D03480g

1020. phosphatidylserine decarboxylase
   phosphatidyl-L-serine => CO2 + phosphatidylethanolamine  (vacuole)
   Genes: YALI0D03480g

1021. phosphoglycerate mutase
   2-phospho-D-glyceric acid <=> 3-phosphoglycerate  (cytoplasm)
   Genes: YALI0B02728g

1022. phosphoglycerate dehydrogenase
   3-phosphoglycerate + NAD => 3-phospho-hydroxypyruvate + H+ + NADH  (cytoplasm)
   Genes: YALI0F09966g

1023. PI3P formation by Vps34
   ATP + phosphatidylinositol => 1-phosphatidyl-1D-myo-inositol 3-phosphate + ADP  (vacuole)
   Genes: YALI0F09559g

1024. 1-phosphatidylinositol-3-phosphate 5-kinase
   1-phosphatidyl-1D-myo-inositol 3-phosphate + ATP + H+ <=> 1-phosphatidyl-1D-myo-inositol 3,5-bisphosphate + ADP  (vacuole)
   Genes: YALI0E29161g

1025. phosphatidylinositol 3,5-bisphosphate phosphatase
   1-phosphatidyl-1D-myo-inositol 3,5-bisphosphate + H2O <=> 1-phosphatidyl-1D-myo-inositol 3-phosphate + 2 H+ + phosphate  (vacuole)
   Genes: YALI0E33099g

1026. PI4,5P2 binding by YIL105C
   1D-myo-inositol 4,5-bisphosphate + SLM1 <=> 1D-myo-inositol 4,5-bisphosphate:SLM1  (cytoplasm)
   Genes: YALI0D08536g

1027. PI4,5P2 binding by YNL047C
   1D-myo-inositol 4,5-bisphosphate + SLM2 <=> 1D-myo-inositol 4,5-bisphosphate:SLM2  (cytoplasm)
   Genes: YALI0D08536g

1028. polyphosphatidylinositol phosphatase
   1-phosphatidyl-1D-myo-inositol 3,5-bisphosphate + H2O => 1-phosphatidyl-1D-myo-inositol 3-phosphate + 2 H+ + phosphate  (cytoplasm)
   Genes: YALI0D06413g

1029. porphobilinogen synthase
   2 5-aminolevulinate => H+ + porphobilinogen + 2 H2O  (cytoplasm)
   Genes: YALI0F20790g

1030. hydroxymethylbilane synthase
   4 porphobilinogen + H2O => 4 ammonium + preuroporphyrinogen  (cytoplasm)
   Genes: YALI0F26609g

1031. uroporphyrinogen-III synthase
   preuroporphyrinogen => uroporphyrinogen III + H2O  (cytoplasm)
   Genes: YALI0F09449g

1032. uroporphyrinogen decarboxylase (uroporphyrinogen III)
   4 H+ + uroporphyrinogen III => 4 CO2 + coproporphyrinogen III  (cytoplasm)
   Genes: YALI0C01716g

1033. coproporphyrinogen oxidase (O2 required)
   coproporphyrinogen III + 2 H+ + oxygen => 2 CO2 + protoporphyrinogen + 2 H2O  (cytoplasm)
   Genes: YALI0E29975g

1034. proline oxidase (NAD)
   L-proline + NAD => 1-pyrroline-5-carboxylate + 2 H+ + NADH  (mitochondrion)
   Genes: YALI0B09625g

1035. protoporphyrinogen oxidase
   3 oxygen + 2 protoporphyrinogen => 2 protoporphyrin + 6 H2O  (mitochondrion)
   Genes: YALI0D23331g

1036. ferrochelatase
   iron(2+) + protoporphyrin => ferroheme b + 2 H+  (mitochondrion)
   Genes: YALI0F19470g

1037. Heme O synthase
   2-trans,6-trans-farnesyl diphosphate + ferroheme b + H2O => pyrophosphate + heme o  (mitochondrion)
   Genes: YALI0F23727g

1038. Heme O monooxygenase
   heme o + NADH + oxygen => heme a + NAD + H2O  (mitochondrion)
   Genes: YALI0B14839g and YALI0F24651g and YALI0B02222g

1039. purine-nucleoside phosphorylase (adenosine)
   adenosine + phosphate <=> adenine + alpha-D-ribose 1-phosphate  (mitochondrion)
   Genes: YALI0F30129g

1040. purine-nucleoside phosphorylase (Guanosine)
   guanosine + phosphate <=> alpha-D-ribose 1-phosphate + guanine  (mitochondrion)
   Genes: YALI0F30129g

1041. pyridoxine kinase
   ATP + pyridoxine => ADP + H+ + pyridoxine 5'-phosphate  (cytoplasm)

1042. pyridoxine 5'-phosphate oxidase
   oxygen + pyridoxine 5'-phosphate <=> hydrogen peroxide + pyridoxal 5'-phosphate  (cytoplasm)
   Genes: YALI0D14322g

1043. pyridoxine oxidase
   oxygen + pyridoxine <=> hydrogen peroxide + pyridoxal  (cytoplasm)
   Genes: YALI0D14322g

1044. pyridoxal kinase
   ATP + pyridoxal => ADP + H+ + pyridoxal 5'-phosphate  (cytoplasm)

1045. pyridoxal oxidase
   ammonium + 0.5 oxygen + pyridoxal + 2 H2O <=> 2 hydrogen peroxide + pyridoxamine  (cytoplasm)
   Genes: YALI0D14322g

1046. pyridoxamine kinase
   ATP + pyridoxamine => ADP + H+ + pyridoxamine 5'-phosphate  (cytoplasm)

1047. hypothetical enyme
   pyridoxamine 5'-phosphate + H2O => phosphate + pyridoxamine  (cytoplasm)

1048. pyridoxamine 5'-phosphate oxidase
   oxygen + pyridoxamine 5'-phosphate + H2O => ammonium + hydrogen peroxide + pyridoxal 5'-phosphate  (cytoplasm)
   Genes: YALI0D14322g

1049. riboflavin kinase
   ATP + riboflavin => ADP + FMN + H+  (mitochondrion)
   Genes: YALI0B01826g